MNXR190058: ATP:5-dehydro-2-deoxy-D-gluconate 6-phosphotransferase

Reaction: 5-dehydro-2-deoxy-D-gluconate + ATP = H(+) + ADP + 6-phospho-5-dehydro-2-deoxy-D-gluconate
Mass and charge balanced.
Compounds:
- 5-dehydro-2-deoxy-D-gluconate (MNXM1102163; chebi:16669), C6H9O6, charge -1, SMILES O=C([O-])C[C@@H](O)[C@H](O)C(=O)CO
- ATP (MNXM3; chebi:30616), C10H12N5O13P3, charge -4, SMILES NC1=NC=NC2=C1N=CN2[C@@H]1O[C@H](COP(=O)([O-])OP(=O)([O-])OP(=O)([O-])[O-])[C@@H](O)[C@H]1O
- H(+) (MNXM1; mnx:PROTON), H, charge 1, SMILES [H+]
- ADP (MNXM40333; chebi:456216), C10H12N5O10P2, charge -3, SMILES NC1=NC=NC2=C1N=CN2[C@@H]1O[C@H](COP(=O)([O-])OP(=O)([O-])[O-])[C@@H](O)[C@H]1O
- 6-phospho-5-dehydro-2-deoxy-D-gluconate (MNXM731882; chebi:57949), C6H8O9P, charge -3, SMILES O=C([O-])C[C@@H](O)[C@H](O)C(=O)COP(=O)([O-])[O-]
EC numbers: 2.7.1.92 (5-dehydro-2-deoxygluconokinase)

The same reaction in each source database:
- KEGG R05661 (ATP:5-dehydro-2-deoxy-D-gluconate 6-phosphotransferase): 2-Deoxy-5-keto-D-gluconic acid + ATP <=> 2-Deoxy-5-keto-D-gluconic acid 6-phosphate + ADP
- MetaCyc 5-DEHYDRO-2-DEOXYGLUCONOKINASE-RXN: 5-dehydro-2-deoxy-D-gluconate + ATP => H+ + 5-dehydro-2-deoxy-D-gluconate 6-phosphate + ADP
- Rhea 13497: 5-dehydro-2-deoxy-D-gluconate + ATP = 6-phospho-5-dehydro-2-deoxy-D-gluconate + ADP + H(+)
- ModelSEED rxn03023 (ATP:5-dehydro-2-deoxy-D-gluconate 6-phosphotransferase; 5-dehydro-2-deoxygluconokinase; 5-keto-2-deoxyglucono kinase (phosphorylating); 5-keto-2-deoxygluconokinase; DKH kinase; R05661): ATP + 5-Dehydro-2-deoxy-D-gluconate = ADP + H+ + DKHP
- VMH D5KGK: ATP + 2-deoxy-5-keto-D-gluconic acid => h + ADP + 6-phosphonato-5-dehydro-2-deoxy-D-gluconate(3-)
